STAT4: pathway-derived functional interactions
Reactome functional interaction network. Organism: Homo sapiens.

- STAT4 acts on [activation] NFKB1, RELA.
- STAT4 acts on [catalysis] AKT1, AKT2, AKT3, PRKCE, PRKCG, PRKCI, PRKCQ, PRKD1, PRKD2, PRKD3.
- STAT4 acts on [expression control] AICDA, IFNG, IL2RA, IRF1, PIM1, PRF1, ZNF395.
- STAT4 acts on and is inhibited (-) by [activation, inhibition] TGFB1.
- STAT4 inhibits (-) and is acted on by [activation, inhibition, same complex, same reaction, shared input] JUN.
- STAT4 inhibits (-) and is acted on by [activation, inhibition, same reaction] FOS.
- STAT4 is acted on by [activation, same complex, shared input] EBI3, IL12A, IL12B, IL12RB1, IL12RB2, IL23A, IL23R, IL6ST, JAK2, TYK2.
- STAT4 is acted on by [activation, same reaction] IL18, IL18R1, IL18RAP.
- STAT4 is acted on by [activation] HLX, IL27, IL27RA, MAPK14, RIPK2, SPHK2.
- STAT4 is acted on by [catalysis, same complex, shared input] JAK3.
- STAT4 is acted on by [catalysis, same reaction] MAPK3.
- STAT4 is acted on by [catalysis] MAPK15, MAPK6, MAPK7.
- STAT4 is functionally linked, without direction, to [same complex, same reaction, shared input] STAT3.
- STAT4 is functionally linked, without direction, to [same complex, shared input] CREBBP, ERBB2, ERBB4, GAB1, GAB2, GAB3, IFNL1, IFNLR1, IL10RB, IL21, IL21R, IL2RG, JAK1, PIAS2, PIK3CB, PLCG1, RASA1, RASAL2, SHC3, SOS1, SOS2, STAT1.
- STAT4 is functionally linked, without direction, to [same reaction] CD247, CD28, CD3D, CD3E, CD3G, CD4, CD80, CD86, HLA-DRA, HLA-DRB1, IL2, NFATC1, NFATC2, NFATC3, TBX21, TRAV3, TRB.